MNXR160571: Phosphatidylglycerol phosphate phosphatase Lactis specific

Reaction: Phospatidylglycerol Lactis specific + 100 phosphate = Phosphatidylglycerophosphate lactis specific + 100 H2O
Not balanced or not checked.
Compounds:
- Phospatidylglycerol Lactis specific (MNXM1093946; biggM:pg_LLA)
- phosphate (MNXM9; chebi:43474), HO4P, charge -2, SMILES [H]OP(=O)([O-])[O-]
- Phosphatidylglycerophosphate lactis specific (MNXM1093955; biggM:pgp_LLA)
- H2O (WATER; mnx:WATER), H2O, charge 0, SMILES [H]O[H]

The same reaction in each source database:
- BiGG PGPP_LLA (Phosphatidylglycerol phosphate phosphatase Lactis specific): Phosphate + 0.01 Phospatidylglycerol  Lactis specific = H2O H2O + 0.01 Phosphatidylglycerophosphate  lactis specific
